Compound: (9Z,11E)-12-[(1E)-Hex-1-en-1-yloxy]dodeca-9,11-dienoic acid
KEGG compound C22918
Also called: Etheroleic acid

## Properties
- Formula: C18H30O3
- Exact mass: 294.2195
- Mol weight: 294.43

## Reactions
- (9Z,11E)-(13S)-13-Hydroperoxyoctadeca-9,11-dienoic acid <=> (9Z,11E)-12-[(1E)-Hex-1-en-1-yloxy]dodeca-9,11-dienoic acid + H2O (R13321, EC 4.2.1.183)

## Pathways
- Linoleic acid metabolism (map00591)
- Metabolic pathways (map01100)

## Cross-references
- PubChem: 497620269
